Sequestosome 1/p62: A multitasker in the regulation of malignant tumor aggression (Review)
Sequestosome 1/p62: A multitasker in the regulation of malignant tumor aggression (Review). Jinlong Tang, et al. Int J Oncol. 2021 Oct;59(4):77. PMC8425587, F1

Molecular mechanisms of SQSTM1/p62 in regulating gastrointestinal tract tumors. SQSTM1/p62 expression may be decreased following the activation of Wnt/β-catenin/TCF4, a pathway inhibiting autophagy, including autophagy caused by KRAS mutation and BRAFV600E activation. However, under conditions of starvation-induced autophagy or in the presence of an HSP90 inhibitor, SQSTM1/p62 expression may also increase due to the degradation of LC-3II-bound β-catenin in autophagosomes or the activation of heat shock factor 1, respectively. The elevated expression of SQSTM1/p62 ultimately not only inhibits the formation of autophagosomes and cell death, but also facilitates autophagy, tumor growth and drug resistance. SQSTM1, sequestosome 1; TCF4, transcription factor 4; HSP90, heat shock protein 90; HSF1, heat shock factor protein 1.

Possible Homo sapiens genes, matched automatically to the figure's text: KRAS, TCF4, CTNNB1, HSF1
